A biochemical reaction

## Equation
ATP + Biotin + Apo-[methylmalonyl-CoA:pyruvate carboxytransferase] <=> AMP + Diphosphate + [Methylmalonyl-CoA:pyruvate carboxytransferase]

## Compounds
- ATP (C00002, C10H16N5O13P3)
- Diphosphate (C00013, H4P2O7)
- AMP (C00020, C10H14N5O7P)
- Biotin (C00120, C10H16N2O3S)
- [Methylmalonyl-CoA:pyruvate carboxytransferase] (C04682, C17H27N5O4SR2)
- Apo-[methylmalonyl-CoA:pyruvate carboxytransferase] (C04736, C7H13N3O2R2)

## Substrate-product pairs
- Biotin / [Methylmalonyl-CoA:pyruvate carboxytransferase] (RC00090)
- [Methylmalonyl-CoA:pyruvate carboxytransferase] / Apo-[methylmalonyl-CoA:pyruvate carboxytransferase] (RC00096)

This reaction is biotin:apo[methylmalonyl-CoA:pyruvate carboxyltransferase] ligase (AMP-forming).
KEGG reaction R04563

## Enzymes
- biotin---[methylmalonyl-CoA-carboxytransferase] ligase (EC 6.3.4.9)

## Comment
- two-step reaction (see R01074+R05145)
- R05145 and R01074 are general reactions

## Cross-references
- RHEA: 23671
